Pathway figure: Interaction of CD200 in cancer cells and CD200 receptor in immune cells
Paper: Emerging Immune Checkpoint Molecules on Cancer Cells: CD24 and CD200. Sun Young Moon, et al. Int J Mol Sci. 2023 Oct;24(20). PMC10606340, F3
Candidate Homo sapiens genes, from OCR of the figure and alias matching: APP, SUCLA2, CD200, CD200R1, KRAS, HRAS, NRAS, MTG1, INPP5D, DOK2, RASA1, PIK3CA, PIK3CB, PIK3CD, PIK3CG, PIK3R3, PIK3R4, PIK3R5, PIK3R6, PIK3R1, PIK3R2, MAPK1, MAPK3, MAPK11, MAPK12, MAPK13, MAPK14, MAPK8, MAPK9, MAPK10, AKT1, AKT2, AKT3, EPHB2

Caption: The interaction of CD200 in cancer cells and CD200 receptor in immune cells. CD200 preliminary engages with its CD200 receptor (CD200R), leading to the suppression of immune cell function and activation by inhibiting RAS signaling. CD200–CD200R binding induces phosphorylation of the tyrosine motif in the cytoplasmic tail of CD200R. The adaptor protein tyrosine kinase 2 (DOK-2) is then phosphorylated as a result. Subsequently, this leads to the binding of SH2-containing inositol phosphatase (SHIP) to DOK-2 and the recruitment of Ras GTPase-activating protein (RasGAP). RasGAP inhibits the Ras–MAPK pathway by facilitating GTP hydrolysis from RasGTP to Ras GDP. The RAS signaling pathway further induces the transcription of proinflammatory cytokines. Anti-CD200 antibody or anti-CD200R antibody induces proinflammation by immune cells.
